MNT4 (SGD:S000005342)
GO-CAM causal activity model. Organism: Saccharomyces cerevisiae S288C.

Annotated activities:
- MNT4 has alpha-1,3-mannosyltransferase activity [sequence similarity: PMID 10521541]
- MNT4 acts in protein O-linked glycosylation [curator inference: PMID 10521541]
Other statements:
- MNT4 has no recorded location [no data found: GO_REF:0000015]